Organism: Homo sapiens
Source: CancerGeneCensus, chr band

Members (4):
- GAS7, PER1, POLR2A, TP53

Category: 17p13.1